Type: complex
Organism: Homo sapiens

Curated causal relations that act on it:
- CABIN1 (Calcineurin-binding protein cabin-1) is a component of [this complex].
  Evidence (PMID 30285846; Homo sapiens): H3.3 is an ancient and conserved H3 variant and plays essential roles in transcriptional regulation. HIRA complex, which is composed of HIRA, UBN1 or UBN2, and Cabin1, is a H3.3 specific chaperone complex. In this study, we demonstrate that the UBN1 or UBN2 subunit is mainly responsible for specific recognition and direct binding of H3.3 by the HIRA complex.
- HIRA (Protein HIRA) is a component of [this complex].
  Evidence (PMID 30285846; Homo sapiens): H3.3 is an ancient and conserved H3 variant and plays essential roles in transcriptional regulation. HIRA complex, which is composed of HIRA, UBN1 or UBN2, and Cabin1, is a H3.3 specific chaperone complex. In this study, we demonstrate that the UBN1 or UBN2 subunit is mainly responsible for specific recognition and direct binding of H3.3 by the HIRA complex.
- UBN2 (Ubinuclein-2) is a component of [this complex].
  Evidence (PMID 30285846; Homo sapiens): H3.3 is an ancient and conserved H3 variant and plays essential roles in transcriptional regulation. HIRA complex, which is composed of HIRA, UBN1 or UBN2, and Cabin1, is a H3.3 specific chaperone complex. In this study, we demonstrate that the UBN1 or UBN2 subunit is mainly responsible for specific recognition and direct binding of H3.3 by the HIRA complex.

Regulated entity: HIRA complex 2
Identifier: SIGNOR-C462
Members: HIRA, UBN2, CABIN1